Kinase: Csnk1d (casein kinase 1, delta)
Species: Mus musculus
Database: PhosphoSitePlus kinase-substrate dataset
Notation: residue and position, then seven residues on each side, with modifiable residues in lower case

Substrates (10):
- Vangl2 (VANGL planar cell polarity 2): S84 GTSEHsIsHDDLTRI in Strabismus (in vivo); S5 ___MDTEsQysGySY (in vivo); S82 VTGTSEHsIsHDDLT in Strabismus (in vivo)
- Mdm2 (MDM2 proto-oncogene): S238 GDCLDQDsVsDQFsV (in vitro, human kinase); S244 DsVsDQFsVEFEVES (in vitro, human kinase); S240 CLDQDsVsDQFsVEF (in vitro, human kinase)
- Ctnnb1 (catenin beta 1): S47 TtTAPsLsGkGNPEE (in vivo, human kinase); S45 GATtTAPsLsGkGNP (in vitro); S47 TtTAPsLsGkGNPEE (in vitro)
- Atoh1 (atonal bHLH transcription factor 1): S347 PHSHYsDsDEAS___ (in vivo, human kinase); S339 HRsDGEFsPHSHYsD (in vivo, human kinase); S311 AQKDLsPsLPGGILQ (in vivo, human kinase); S309 MMAQKDLsPsLPGGI (in vivo, human kinase); S325 QPVQEDNsKTsPRsH (in vivo, human kinase); S328 QEDNsKTsPRsHRsD (in vivo, human kinase); S345 FsPHSHYsDsDEAS_ (in vivo, human kinase); S334 TsPRsHRsDGEFsPH (in vivo, human kinase); S331 NsKTsPRsHRsDGEF (in vivo, human kinase)
- Fmr1 (fragile X messenger ribonucleoprotein 1): S499 NSEAsNAsETESDHR in FXMRP1_C_core (in vitro, human kinase)
- Per2 (period circadian clock 2): S91 tEAEHNPstSGCSSE (in vitro); T964 PVtPPAGtVALGRAs (in vitro); T71 MLVESsNtHPsPDDA (in vitro); S693 ETVEDMAsGPEsLDG (in vitro); S776 NtSGLESsWKKTGKN (in vitro); T1237 PsPGLCDtsEAKEEE (in vitro); S528 IQtKsHVsHEsGGQK (in vitro); T800 tRDssEstGsGGPVs (in vitro); S538 sGGQKEAsVAEMQss (in vitro); S659 TLPGKAEsVVsLTSQ (in vivo and in vitro); S997 LEEAPEGstGAAGTL (in vitro); S662 GKAEsVVsLTSQCSY (in vitro); T92 EAEHNPstSGCSSEQ (in vitro); T84 DAFRLMMtEAEHNPs (in vitro); T554 PAQVKAVtTIERDSS (in vitro); S933 PAHPTLAsEITPAsQ (in vitro); S531 KsHVsHEsGGQKEAs (in vitro); S69 LRMLVESsNtHPsPD (in vitro); S697 DMAsGPEsLDGAAGG (in vitro); S980 PLFQSRGssPLQLNL (in vitro); S618 EFPANIPsRKAtVsP (in vitro); S939 AsEITPAsQAEFPSR (in vitro); T793 LKSKRVKtRDssEst (in vitro); T622 NIPsRKAtVsPGLHS (in vitro); S545 sVAEMQssPPAQVKA (in vitro); S797 RVKtRDssEstGsGG (in vitro); T998 EEAPEGstGAAGTLG (in vitro); S624 PsRKAtVsPGLHSGE (in vitro); S1238 sPGLCDtsEAKEEEG (in vitro); S763 ERsRAQAsDRGLRNt (in vitro); T866 VVAPPAAtHtGFTMP (in vitro); T868 APPAAtHtGFTMPVV (in vitro); S544 AsVAEMQssPPAQVK (in vitro); S802 DssEstGsGGPVsHR (in vitro); S796 KRVKtRDssEstGsG (in vitro); S981 LFQSRGssPLQLNLL (in vitro); T770 sDRGLRNtSGLESsW (in vitro); S525 SGKIQtKsHVsHEsG (in vitro); T858 GIVSTPGtVVAPPAA (in vitro); S758 QNYLQERsRAQAsDR (in vitro); S807 tGsGGPVsHRPPLMG (in vitro); S799 KtRDssEstGsGGPV (in vitro); S971 tVALGRAsPPLFQSR (in vitro)
- Dvl2 (dishevelled segment polarity protein 2): S594 EGSRssGstRsDGGA in Dsh_C (in vitro, human kinase); T595 GSRssGstRsDGGAG in Dsh_C (in vitro, human kinase); S592 HSEGSRssGstRsDG in Dsh_C (in vitro, human kinase); S597 RssGstRsDGGAGRT in Dsh_C (in vitro, human kinase); S591 QHSEGSRssGstRsD in Dsh_C (in vitro, human kinase)
- Dnmt1 (DNA methyltransferase 1): S146 ksDsDtLsVEtsPss (in vitro)
- Trp53 (transformation related protein 53): S12 EEsQsDIsLELPLsQ in P53_TAD (in vivo and in vitro, human kinase); S7 _MTAMEEsQsDIsLE (in vivo and in vitro, human kinase); S9 TAMEEsQsDIsLELP in P53_TAD (in vivo and in vitro, human kinase)
- Snca (synuclein, alpha): T64 EKtKEQVtNVGGAVV in Synuclein (in vivo, human kinase)
